MNXR105692: Y+LAT2 Utilized transport

Reaction: Na(+) [side 1] + L-serine [side 2] + L-phenylalanine [side 1] = Na(+) [side 2] + L-serine [side 1] + L-phenylalanine [side 2]
Mass and charge balanced. Transport between compartments.
Compounds:
- Na(+) (MNXM27; chebi:29101), Na, charge 1, SMILES [Na+]
- L-serine (MNXM737787; chebi:33384), C3H7NO3, charge 0, SMILES [NH3+][C@@H](CO)C(=O)[O-]
- L-phenylalanine (MNXM741664; chebi:58095), C9H11NO2, charge 0, SMILES [NH3+][C@@H](CC1=CC=CC=C1)C(=O)[O-]

The same reaction in each source database:
- BiGG r1765 (Y+LAT2 Utilized transport): Sodium [cytosol] + L-Phenylalanine [cytosol] + L-Serine [extracellular] = L-Serine [cytosol] + Sodium [extracellular] + L-Phenylalanine [extracellular]
- VMH r1765: Sodium [extracellular] + L-serine [cytosol] + L-phenylalanine [extracellular] => Sodium [cytosol] + L-serine [extracellular] + L-phenylalanine [cytosol]
